Reaction: 475 cis-hexadec-7-enol (MNXM11104) + 473 cis-octadec-9-enol (MNXM11115) + 52 hexadecan-1-ol (MNXM1370881) = 1000 generic acyl alcohol for wax esters (MNXM8640)
Not balanced or not checked.
Compounds:
- cis-hexadec-7-enol (MNXM11104; seedM:cpd16628)
- cis-octadec-9-enol (MNXM11115; seedM:cpd16639)
- hexadecan-1-ol (MNXM1370881; chebi:16125), C16H34O, charge 0, SMILES CCCCCCCCCCCCCCCCO
- generic acyl alcohol for wax esters (MNXM8640; seedM:cpd16600)

The same reaction in each source database:
- ModelSEED: 0.052 Hexadecanol + 0.475 cis-hexadec-7-enol + 0.473 cis-octadec-9-enol = generic acyl alcohol for wax esters

Names: generic acyl-alcohol of wax assembly; ACYL-OH_WAX-ASSEMBLY-RXN

Source identifiers: ModelSEED rxn12350
MetaNetX MNXR144788
